MNXR155677: D asparagine transport via diffusion extracellular to periplasm

Reaction: D Asparagine [side 1] = D Asparagine [side 2]
Mass and charge balanced. Transport between compartments.
Compounds:
- D Asparagine (MNXM1092583; biggM:asn__D)

The same reaction in each source database:
- BiGG DASNtex (D asparagine transport via diffusion extracellular to periplasm): D Asparagine [periplasm] = D Asparagine [extracellular]
- BiGG EX_asn__D_e (D Asparagine exchange): D Asparagine [model boundary] = D Asparagine [extracellular]
